Relations of Homo sapiens KLF6 in Comparative Toxicogenomics Database, through Pathway Commons
Pathway Commons computed the links between genes from records about chemicals. Many just mean that two genes share a chemical or a treatment in the cited papers.

KLF6 has its expression controlled by CAT [PMID 22486562]; CYP2E1 [PMID 22486562]; EGF [PMID 24758408]; ESR2 [PMID 20404318]; NOG [PMID 27188386]; NR1I2 [PMID 21127053]; PIK3CA [PMID 20453058]; PPARA [PMID 19710929]; TGFB1 [PMID 30165855]; TP73 [PMID 21245298].
KLF6 is affected by (-)-demecolcine [PMID 23649840]; (S)-colchicine [PMID 24211769]; 1-chloro-2,4-dinitrobenzene [PMID 16314067, 17374397]; 1-methylphenanthrene [PMID 17690111]; 1-naphthyl isothiocyanate [PMID 27344345]; 17beta-estradiol [PMID 19167446, 20106945, 20404318, 24758408, 30165855]; 2,3,7,8-tetrachlorodibenzodioxine [PMID 11752688, 20106945, 21632981, 24058054, 26238291, 33387578]; 2-(2-amino-3-methoxyphenyl)chromen-4-one [PMID 22486562]; 2-methylcholine [PMID 21179406]; 4-(ethoxymethylene)-2-phenyloxazol-5-one [PMID 17374397, 23999411]; 5-aza-2'-deoxycytidine [PMID 23300844]; 5-azacytidine [PMID 21245298]; 5-fluorouracil [PMID 15205334]; CGP 52608 [PMID 28238834]; Diallyl sulfide [PMID 22486562]; Enterolactone [PMID 19167446]; Glutathione ethyl ester [PMID 22486562]; Lactic Acid [PMID 30851411]; Lithium [PMID 21092101]; MeIQx [PMID 20816883]; N(alpha)-methyl-L-tryptophan [PMID 31054353]; N-benzyloxycarbonyl-L-leucyl-L-leucyl-L-leucinal [PMID 31806706]; N-nitrosodimethylamine [PMID 17547211, 25380136]; S-butyl-DL-homocysteine (S,R)-sulfoximine [PMID 22486562]; SB 203580 [PMID 22486562].
KLF6 is affected by Salinomycin [PMID 22215106]; Selenium [PMID 19244175]; Silver [PMID 26014281, 28959546]; T-2 toxin [PMID 34581912]; Vincristine [PMID 23649840]; Vitamin E [PMID 22486562]; Zinc deficiency [PMID 18356318, 18593933]; acrolein [PMID 32699268]; aflatoxin B1 [PMID 20106945]; alpha-pinene [PMID 32699268]; anthra[1,9-cd]pyrazol-6(2H)-one [PMID 22486562]; antimony(0) [PMID 17547211]; antimycin A [PMID 33512557]; arachidonic acid [PMID 22486562]; arsenite(3-) [PMID 22959463]; atrazine [PMID 22378314]; azathioprine [PMID 22623647]; benzene [PMID 19162166]; benzo[a]pyrene [PMID 17690111, 19770486, 21569818, 21871943, 22228805, 22316170 and 1 more]; benzo[a]pyrene diol epoxide I [PMID 20018196]; benzoates [PMID 29472718]; beta-naphthoflavone [PMID 19737606, 22486562]; bortezomib [PMID 20977926]; cadmium atom [PMID 21120746, 24284285]; cannabidiol [PMID 33244087].
KLF6 is affected by carbamazepine [PMID 25979313]; chloropicrin [PMID 26352163]; cisplatin [PMID 19561079, 21151649, 23300844, 24211769, 27392435, 33545341]; cobalt dichloride [PMID 22941251, 24386269]; copper(II) chloride [PMID 17211630]; copper(II) sulfate [PMID 19549813]; coumestrol [PMID 19167446]; crocidolite asbestos [PMID 18687144, 25351596]; curcumin [PMID 15713895]; cyclosporin A [PMID 20106945, 21865292, 25562108]; cylindrospermopsin [PMID 24921660]; dicoumarol [PMID 22486562]; dieldrin [PMID 31068361]; dioxygen [PMID 24236059]; dipotassium bis[mu-tartrato(4-)]diantimonate(2-) trihydrate [PMID 17547211]; dorsomorphin [PMID 27188386]; doxorubicin [PMID 15205334, 29803840]; ethyl methanesulfonate [PMID 24211769]; etoposide [PMID 24211769]; formaldehyde [PMID 23416264, 23649840]; geraniol [PMID 27683099]; gold molecular entity [PMID 34973136]; hydralazine [PMID 17183730]; hydrogen peroxide [PMID 20044591, 22486562]; ionomycin [PMID 15477007, 25613284].
KLF6 is affected by iron dichloride [PMID 35984750]; isobutanol [PMID 29432896]; leflunomide [PMID 28988120]; menadione [PMID 20044591, 22486562]; mercury dibromide [PMID 26272509, 27188386]; methyl methanesulfonate [PMID 24211769]; methylmercury chloride [PMID 28001369]; methyltestosterone [PMID 27344345]; mitomycin C [PMID 24211769]; nickel dichloride [PMID 17547211]; nickel sulfate [PMID 16314067, 17374397]; ozone [PMID 32699268]; panobinostat [PMID 26272509, 27188386]; paracetamol [PMID 17202762, 21420995, 29067470, 29246445, 33387578, 37179516]; paraquat [PMID 22486562]; pentanal [PMID 26079696]; phenobarbital [PMID 19159669, 23091169]; phenol [PMID 17547211]; phenylmercury acetate [PMID 26272509, 27188386]; phorbol 13-acetate 12-myristate [PMID 15477007, 25613284]; pirinixic acid [PMID 19710929]; potassium chromate [PMID 22714537]; progesterone [PMID 18070364, 20864642, 21795739]; pyrrolidine dithiocarbamate [PMID 15477007]; quercetin [PMID 21632981].
KLF6 is affected by reactive oxygen species [PMID 25800948]; rifampicin [PMID 21127053]; rigosertib [PMID 22351695]; silicon dioxide [PMID 19073995, 23221170, 25351596, 25895662]; simvastatin [PMID 17428261]; sodium arsenite [PMID 36586010]; tebufenpyrad [PMID 33512557]; torcetrapib [PMID 23228038]; trichostatin A [PMID 24935251, 26272509, 27188386]; troglitazone [PMID 19140230]; urethane [PMID 28818685]; valproic acid [PMID 17183730, 23179753, 24383497, 25979313, 26272509, 27188386 and 1 more]; volatile organic compound [PMID 32699268]; vorinostat [PMID 27188386]; wortmannin [PMID 22486562].
KLF6 is in a complex with RORA.